A compound

[Properties]
Formula: C78H130N5O47R

[Reactions]
CMP-N-acetylneuraminate + N-Acetylneuraminyl-D-galactosyl-N-acetyl-D-galactosaminyl-(N-acetylneuraminyl)-D-galactosyl-D-glucosylceramide <=> CMP + this compound (R04660, EC 2.4.99.-)
CMP-N-acetylneuraminate + this compound <=> CMP + GQ1 (R05113, EC 2.4.3.8)

[Pathways]
Glycosphingolipid biosynthesis - ganglio series (map00604)
Metabolic pathways (map01100)

This compound is GT1a.
KEGG compound C06138
Also called: Neu5Ac-alpha2->8Neu5Ac-alpha2->3Gal-beta1->3GalNAc-beta1->4(Neu5Ac-alpha2->3)Gal-beta1->4Glc-beta1->1'Cer; Neu5Ac-alpha2->8Neu5Ac-alpha2->3Gal-beta1->3GalNAc-beta1->4(Neu5Ac-alpha2->3)LacCer

[Comment]
Generic compound in reaction hierarchy
Same as: G00112

[Cross-references]
PubChem: 8394
ChEBI: 27691
